pRb2/p130-multimolecular complex (DNMT1, E2F5, SuV39H1, HDAC1, RBL2)

Organism: Homo sapiens

Subunits:
DNA (cytosine-5)-methyltransferase 1 (DNMT1, UniProt P26358), EC 2.1.1.37. Methylates CpG residues. Preferentially methylates hemimethylated DNA. Associates with DNA replication sites in S phase maintaining the methylation pattern in the newly synthesized strand, that is essential for epigenetic inheritance. Associates with chromatin during G2 and M phases to maintain DNA methylation independently of replication. It is responsible for maintaining methylation patterns established in development. DNA methylation is coordinated with methylation of histones. Mediates transcriptional repression by direct binding to HDAC2. In association with DNMT3B and via the recruitment of CTCFL/BORIS, involved in activation of BAG1 gene expression by modulating dimethylation of promoter histone H3 at H3K4 and H3K9.
Transcription factor E2F5 (E2F5, UniProt Q15329). Transcriptional activator that binds to E2F sites, these sites are present in the promoter of many genes whose products are involved in cell proliferation. May mediate growth factor-initiated signal transduction. It is likely involved in the early responses of resting cells to growth factor stimulation. Specifically required for multiciliate cell differentiation: together with MCIDAS and E2F5, binds and activate genes required for centriole biogenesis.
Histone deacetylase 1 (HDAC1, UniProt Q13547), EC 3.5.1.98. Responsible for the deacetylation of lysine residues on the N-terminal part of the core histones (H2A, H2B, H3 and H4). Histone deacetylation gives a tag for epigenetic repression and plays an important role in transcriptional regulation, cell cycle progression and developmental events. Histone deacetylases act via the formation of large multiprotein complexes. Deacetylates SP proteins, SP1 and SP3, and regulates their function. Component of the BRG1-RB1-HDAC1 complex, which negatively regulates the CREST-mediated transcription in resting neurons. Upon calcium stimulation, HDAC1 is released from the complex and CREBBP is recruited, which facilitates transcriptional activation. Deacetylates TSHZ3 and regulates its transcriptional repressor activity. Deacetylates 'Lys-310' in RELA and thereby inhibits the transcriptional activity of NF-kappa-B. Deacetylates NR1D2 and abrogates the effect of KAT5-mediated relieving of NR1D2 transcription repression activity. Component of a RCOR/GFI/KDM1A/HDAC complex that suppresses, via histone deacetylase (HDAC) recruitment, a number of genes implicated in multilineage blood cell development. Involved in CIART-mediated transcriptional repression of the circadian transcriptional activator: CLOCK-ARNTL/BMAL1 heterodimer. Required for the transcriptional repression of circadian target genes, such as PER1, mediated by the large PER complex or CRY1 through histone deacetylation.
Retinoblastoma-like protein 2 (RBL2, UniProt Q08999). Key regulator of entry into cell division. Directly involved in heterochromatin formation by maintaining overall chromatin structure and, in particular, that of constitutive heterochromatin by stabilizing histone methylation. Recruits and targets histone methyltransferases SUV420H1 and SUV420H2, leading to epigenetic transcriptional repression. Controls histone H4 'Lys-20' trimethylation. Probably acts as a transcription repressor by recruiting chromatin-modifying enzymes to promoters. Potent inhibitor of E2F-mediated trans-activation, associates preferentially with E2F5. Binds to cyclins A and E. Binds to and may be involved in the transforming capacity of the adenovirus E1A protein. May act as a tumor suppressor.
Histone-lysine N-methyltransferase SUV39H1 (SUV39H1, UniProt O43463), EC 2.1.1.43. Histone methyltransferase that specifically trimethylates 'Lys-9' of histone H3 using monomethylated H3 'Lys-9' as substrate. Also weakly methylates histone H1 (in vitro). H3 'Lys-9' trimethylation represents a specific tag for epigenetic transcriptional repression by recruiting HP1 (CBX1, CBX3 and/or CBX5) proteins to methylated histones. Mainly functions in heterochromatin regions, thereby playing a central role in the establishment of constitutive heterochromatin at pericentric and telomere regions. H3 'Lys-9' trimethylation is also required to direct DNA methylation at pericentric repeats. SUV39H1 is targeted to histone H3 via its interaction with RB1 and is involved in many processes, such as repression of MYOD1-stimulated differentiation, regulation of the control switch for exiting the cell cycle and entering differentiation, repression by the PML-RARA fusion protein, BMP-induced repression, repression of switch recombination to IgA and regulation of telomere length. Component of the eNoSC (energy-dependent nucleolar silencing) complex, a complex that mediates silencing of rDNA in response to intracellular energy status and acts by recruiting histone-modifying enzymes. The eNoSC complex is able to sense the energy status of cell: upon glucose starvation, elevation of NAD(+)/NADP(+) ratio activates SIRT1, leading to histone H3 deacetylation followed by dimethylation of H3 at 'Lys-9' (H3K9me2) by SUV39H1 and the formation of silent chromatin in the rDNA locus.